Organism: Homo sapiens

Complexes listed under this subunit:
1. [this subunit] x2 [PDB; PDB:3lqm]
2. [this subunit], IL22RA1 [CellChatDB, Cellinker, Guide2Pharma, ICELLNET; PMID 29608910, 11035029]
3. IL26_receptor: [this subunit], IL20RA [CellChatDB, CellPhoneDB, Cellinker, ICELLNET; PMID 14764663]
4. Type_III_IFNR: [this subunit], IFNLR1 [CellChatDB, CellPhoneDB, Cellinker, Guide2Pharma, ICELLNET; PMID 12469119]
5. IL28_receptor: [this subunit], IFNLR1, IFNL3 [CellPhoneDB, ComplexPortal, PDB; PMID 14755292, 30936491; PDB:5t5w, PDB:9bpv]
6. Interferon lambda receptor-ligand complex, IFNL2 variant: [this subunit], IFNLR1, IFNL2 [ComplexPortal; PMID 14755292, 30936491]
7. interleukin-28 receptor complex: [this subunit], IFNL1, IFNLR1 [Compleat, ComplexPortal; PMID 12483210, 14755292, 30936491, 12469119]
8. Interleukin-26 receptor-ligand complex: [this subunit], IL26, IL20RA [ComplexPortal; PMID 34733265, 30809226, 23055831, 37391412, 14755292]
9. Interferon lambda receptor-ligand complex, IFNL4 variant: IFNL4, [this subunit], IFNLR1 [ComplexPortal, PDB; PMID 14755292, 30936491; PDB:9bpu]
10. Interleukin-22 receptor-ligand complex: [this subunit], IL22RA1, IL22 [ComplexPortal; PMID 29075900, 14755292, 17204547, 25706098; PDB:3DLQ, PDB:3DGC]
11. IL10 receptor: [this subunit], IL10RA [CORUM, CellChatDB, CellPhoneDB, Cellinker, Guide2Pharma, ICELLNET, KEGG-MEDICUS, SPIKE; PMID 9312047, 15032600, 10347215]
12. Interleukin-10 receptor-ligand complex: IL10 x2, [this subunit] x2, IL10RA x2 [ComplexPortal, PDB; PMID 7547951, 31611251, 16982608, 11485736, 14755292, 33737461, 27133025; PDB:1Y6K, PDB:6x93, PDB:6X93, PDB:1J7V]

Subunit: IL10RB